Type: protein
Organism: Homo sapiens

Targets:
1. [this protein] up-regulates the activity of CASP2 by dephosphorylation at Ser164. PMID 19531356
2. [this protein] up-regulates IKZF1 by dephosphorylation. PMID 21750978
3. [this protein] stabilizes MDM2 by dephosphorylation at Ser370. PMID 23277204
4. [this protein] up-regulates NF2 by dephosphorylation at Ser518. PMID 18071304
5. [this protein] up-regulates the activity of NOS3 by dephosphorylation at Thr495. PMID 19036824
6. [this protein] down-regulates the activity of AKT (protein family) by dephosphorylation at Ser473. PMID 14633703
7. [this protein] down-regulates AKT1 by dephosphorylation at Thr450. PMID 20186153
8. [this protein] down-regulates the activity of AKT1 by dephosphorylation at Ser473. PMID 14633703
9. [this protein] down-regulates the activity of AXIN1 by dephosphorylation at Ser77, Ser469, Ser217, Ser75. PMID 17318175
10. [this protein] down-regulates the activity of TP53 by dephosphorylation at Ser37, Ser15. PMID 16501611
11. [this protein] acts, with unknown effect, on AHCYL1 by dephosphorylation at Ser68. PMID 17635105

Regulator: PPP1CB
Identifier: P62140
Protein name: Serine/threonine-protein phosphatase PP1-beta catalytic subunit